RHEA:21376: 4-hydroxymandelate synthase

Enzyme classification: EC 1.13.11.46, 4-hydroxymandelate synthase
Equation: 3-(4-hydroxyphenyl)pyruvate + O2 = (S)-4-hydroxymandelate + CO2
Left side:
- 3-(4-hydroxyphenyl)pyruvate: CHEBI:36242; formula C9H7O4, charge -1; SMILES O=C([O-])C(=O)Cc1ccc(O)cc1
- O2 [dioxygen]: CHEBI:15379; formula O2, charge 0; SMILES O=O
Right side:
- (S)-4-hydroxymandelate: CHEBI:17210; formula C8H7O4, charge -1; SMILES O=C([O-])[C@@H](O)c1ccc(O)cc1
- CO2 [carbon dioxide]: CHEBI:16526; formula CO2, charge 0; SMILES O=C=O
Reaction SMILES (left to right): O=C([O-])C(=O)CC1=CC=C(O)C=C1.O=O>>O=C([O-])[C@@H](O)C1=CC=C(O)C=C1.O=C=O
Status: approved, chemically balanced.
Gene Ontology function: GO:0050585 4-hydroxymandelate synthase activity
Cross-references: Reactome R-HSA-9856718.1; MetaCyc 1.13.11.46-RXN; KEGG R05778

Enzymes curated in Swiss-Prot (4 proteins, 4 organisms):
- Amycolatopsis orientalis (Nocardia orientalis): 4-hydroxymandelate synthase (O52791; experimental; PMID:11137816)
- Homo sapiens (Human): HPDL, 4-hydroxyphenylpyruvate dioxygenase-like protein (Q96IR7; physiological direction left-to-right; experimental; PMID:34471290)
- Mus musculus (Mouse): Hpdl, 4-hydroxyphenylpyruvate dioxygenase-like protein (Q8K248; physiological direction left-to-right; by similarity)
- Rattus norvegicus (Rat): Hpdl, 4-hydroxyphenylpyruvate dioxygenase-like protein (Q5XIH9; physiological direction left-to-right; by similarity)

Literature: PMID:34471290, PMID:11137816
